EC 2.1.2.5: glutamate formimidoyltransferase (BRENDA) (part 1 of 2)
Reaction: 5-formimidoyltetrahydrofolate + L-glutamate = tetrahydrofolate + N-formimidoyl-L-glutamate
Class: Transferases > Transferring one-carbon groups > Hydroxymethyl-, formyl- and related transferases
Synonyms: EC 2.1.2.6, formiminoglutamic acid formiminotransferase, formiminoglutamic acid transferase, formiminoglutamic formiminotransferase, formiminotransferase cyclodeaminase, formiminotransferase, glutamate, FTCD, glutamate formiminotransferase, glutamate formyltransferase
BRENDA pathways: histidine metabolism
KEGG pathways: Histidine metabolism; One carbon pool by folate
MetaCyc pathways: L-histidine degradation III

Slavik, K.; Zizkovsky, V.; Slavikova, V.; Fort, P. The purification of formiminotransferase and cyclodeaminase by combination of affinity chromatography and isoelectric focusing (1974), Biochem. Biophys. Res. Commun., 59, 1173-1184.
Organisms: Sus scrofa
Substrates and products: twin enzyme EC 2.1.2.5 and formiminotetrahydrofolate cyclodeaminase EC 4.3.1.4: enzyme system forming N5,10-methenyltetrahydrofolate from formiminoglutamate and tetrahydrofolate; tetrahydrofolate + N-formimino-L-glutamate -> 5-formiminotetrahydrofolate + L-glutamate
Cofactors: tetrahydrofolate
Source tissue: liver
Stability: formiminoglutamate prevents inactivation of enzyme
Purification: purification of twin enzyme EC 2.1.2.5 and formiminotetrahydrofolate cyclodeaminase EC 4.3.1.4, combination of affinity chromatography and isoelectric focusing

Hennig, D.; Scales, S.J.; Moreau, A.; Murley, L.L.; De Mey, J.; Kreis, T.E. A formiminotransferase cyclodeaminase isoform is localized to the Golgi complex and can mediate interaction of trans-Golgi network-derived vesicles with microtubules (1998), J. Biol. Chem., 273, 19602-19611.
Organisms: Gallus gallus, Meleagris gallopavo
Protein: FTCD (Q9YH58) (chicken, several isoforms of p60, bifunctional formiminotransferase cyclodeaminase) [Gallus gallus]
Natural substrates and products: N-formiminoglutamate + tetrahydrofolate -> 5-formiminotetrahydrofolate + L-glutamate (in addition to its enzymatic activity enzyme may have a second physiological function in mediating interaction of Golgi-derived membranes with microtubules) [Gallus gallus]; N-formiminoglutamate + tetrahydrofolate -> 5-formiminotetrahydrofolate + L-glutamate (histidine degradation) [Gallus gallus]
Substrates and products: p60: bifunctional formiminotransferase cyclodeaminase, can mediate interaction between trans-Golgi network derived vesicles and microtubule in vitro, p60 may bind to the polyglutamate on microtubules, globular hydrophilic protein [Meleagris gallopavo, Gallus gallus]; tetrahydrofolate + N-formimino-L-glutamate -> 5-formiminotetrahydrofolate + L-glutamate [Meleagris gallopavo, Gallus gallus]
Specific activity: 10.5 µmol/min/mg [Gallus gallus]
Localisation: cytosol [Gallus gallus]; Golgi membrane (localized on Golgi membranes as well as on some potentially Golgi complex-derived vesicular structures) [Gallus gallus]; Golgi vesicle (localized on Golgi membranes as well as on some potentially Golgi complex-derived vesicular structures) [Gallus gallus]; microtubule (microtubule-binding protein) [Gallus gallus]
Source tissue: hepatoma cell (DU249 chicken hepatoma cells, contain p60 but no measurable formiminotransferase activity, may be due to the low expression of p60) [Gallus gallus]; liver [Meleagris gallopavo, Gallus gallus]
Post-translational modification: p60, bifunctional formiminotransferase cyclodeaminase, is post-translationally modified [Gallus gallus]
Subunits: x * 59100, calculated from the amino acid sequence [Gallus gallus]
Molecular weight: 59100 Da (x * 59100, calculated from the amino acid sequence) [Gallus gallus]
pH optimum: pI: 6.13 [Gallus gallus]
Cloning: cloning and sequencing of the cDNA coding for p60, the chicken homologue of bifunctional formiminotransferase cyclodeaminase, a protein of 541 amino acids [Gallus gallus]; expressed in HeLa cells [Gallus gallus]
Purification: purification from liver [Meleagris gallopavo, Gallus gallus]

Gao, Y.S.; Alvarez, C.; Nelson, D.S.; Sztul, E. Molecular cloning, characterization, and dynamics of rat formiminotransferase cyclodeaminase, a Golgi-associated 58-kDa protein (1998), J. Biol. Chem., 273, 33825-33834.
Organisms: Rattus norvegicus
Protein: Sprague-Dawley rats
Natural substrates and products: N-formiminoglutamate + tetrahydrofolate -> 5-formiminotetrahydrofolate + L-glutamate (bifunctional formiminotransferase cyclodeaminase, 58K, is associated with the cytoplasmatic surface of the Golgi apparatus in vivo); N-formiminoglutamate + tetrahydrofolate -> 5-formiminotetrahydrofolate + L-glutamate (metabolic enzyme involved in the conversion of histidine to glutamic acid)
Substrates and products: 58K: formiminotransferase cyclodeaminase, bifunctional enzyme catalyzing two consecutive steps in the modification of tetrahydrofolate to 5,10-methenyl tetrahydrofolate; tetrahydrofolate + N-formimino-L-glutamate -> 5-formiminotetrahydrofolate + L-glutamate
Cofactors: tetrahydrofolate
Inhibitors (-): proteinase K (degradation of bifunctional formiminotransferase cyclodeaminase); Urea (degradation of bifunctional formiminotransferase cyclodeaminase)
Localisation: Golgi membrane (formiminotransferase cyclodeaminase, 58K, is a peripherically associated Golgi protein, binding is tight but not dependent on presence of intact microtubules, association is likely to be mediated by a protein, dynamic component of the Golgi, a proportion of FTCD molecules cycles between the Golgi and earlier compartments of the secretory pathway)
Source tissue: kidney; liver
Subunits: dimer (2 * 58000, bifunctional formiminotransferase cyclodeaminase exists as dimeric, tetrameric and octameric complexes, SDS-PAGE, a single 35 kDa protein is cross-linked to each dimer, it may play a role in the association of the protein to the Golgi membrane, functional formiminotransferase activity unit of FTCD is a dimer with binding sites for glutamate and folate); octamer (8 * 58000, bifunctional formiminotransferase cyclodeaminase exists as dimeric, tetrameric and octameric complexes, SDS-PAGE); tetramer (4 * 58000, bifunctional formiminotransferase cyclodeaminase exists as dimeric, tetrameric and octameric complexes, SDS-PAGE)
Molecular weight: 58000 Da (2 * 58000, bifunctional formiminotransferase cyclodeaminase exists as dimeric, tetrameric and octameric complexes, SDS-PAGE, a single 35 kDa protein is cross-linked to each dimer, it may play a role in the association of the protein to the Golgi membrane, functional formiminotransferase activity unit of FTCD is a dimer with binding sites for glutamate and folate); 58000 Da (4 * 58000, bifunctional formiminotransferase cyclodeaminase exists as dimeric, tetrameric and octameric complexes, SDS-PAGE); 58000 Da (8 * 58000, bifunctional formiminotransferase cyclodeaminase exists as dimeric, tetrameric and octameric complexes, SDS-PAGE)
Stability: dimeric, tetrameric and octameric complexes are resistant to proteolysis
Cloning: cDNA encoding formiminotransferase cyclodeaminase is cloned, characterized and partially sequenced
Application: molecular biology (bifunctional formiminotransferase cyclodeaminase provides a novel marker to study ER-Golgi dynamics)

Tabor, H.; Wyngarden, L. The enzymatic formation of formiminotetrahydrofolic acid, 5,10-methenyltetrahydrofolic acid, and 10-formyltetrahydrofolic acid in the metabolism of formiminoglutamic acid (1959), J. Biol. Chem., 234, 1830-1846.
Organisms: Bos taurus, Cavia porcellus, Felis catus, Homo sapiens, Mus musculus, Oryctolagus cuniculus, Sus scrofa
Natural substrates and products: N-formiminoglutamate + tetrahydrofolate -> 5-formiminotetrahydrofolate + L-glutamate (histidine degradation) [Cavia porcellus, Mus musculus, Homo sapiens, Sus scrofa, Bos taurus, Oryctolagus cuniculus, Felis catus]
Substrates and products: primary reaction of the over-all reaction formimino-L-glutamate + tetrahydrofolate = N10-formyltetrahydrofolate + glutamate + NH3 [Sus scrofa, Bos taurus]; not: formiminoglycine, very poor substrates: formimino-L-aspartic acid, formyl-L-glutamic acid [Sus scrofa]; tetrahydrofolate + N-formimino-L-glutamate <=> 5-formiminotetrahydrofolate + L-glutamate [Cavia porcellus, Mus musculus, Homo sapiens, Bos taurus, Oryctolagus cuniculus, Felis catus]; tetrahydrofolate + N-formimino-L-glutamate <=> 5-formiminotetrahydrofolate + L-glutamate (relatively specific for formiminoglutamic acid) [Sus scrofa]
Cofactors: tetrahydrofolate [Cavia porcellus, Mus musculus, Homo sapiens, Sus scrofa, Bos taurus, Oryctolagus cuniculus, Felis catus]
Metals and ions: KCl (weak stimulation by low concentrations) [Sus scrofa]; NH4+ (NH4Cl: weak stimulation by low concentrations) [Sus scrofa]
Inhibitors (-): aminopterin (0.0005 mM, 53% inhibition) [Sus scrofa]; barium acetate (0.1 M, 90% inhibition) [Sus scrofa]; CaCl2 (0.1 M, 72% inhibition) [Sus scrofa]; KCl [Bos taurus]; KCl (high concentrations) [Sus scrofa]; methotrexate (0.0005 mM: 33% inhibition, 0.001 mM: 83% inhibition) [Sus scrofa]; MnCl2 (0.1 M: 98% inhibition, 0.01 M: 65% inhibition) [Sus scrofa]; NH4Cl (high concentrations) [Sus scrofa]; ZnCl2 (0.01 M, 99% inhibition) [Sus scrofa]
KM: 0.1 mM for tetrahydrofolate [Sus scrofa]; 11 mM for N-formimino-L-glutamate [Sus scrofa]
Source tissue: kidney (low activity) [Cavia porcellus, Mus musculus, Sus scrofa, Bos taurus, Oryctolagus cuniculus, Felis catus]; liver [Cavia porcellus, Mus musculus, Homo sapiens, Sus scrofa, Bos taurus, Oryctolagus cuniculus, Felis catus]
pH optimum: 7-8 [Sus scrofa]
pH range: 6.2-9 (about 50% of activity maximum at pH 6.2 and 9.0) [Sus scrofa]
Temperature optimum: 25 °C (assay at) [Sus scrofa]
Storage: -20°C, several weeks, stable [Sus scrofa]; 2°C, 2 months, 16-45% loss of activity [Sus scrofa]; 2°C, several weeks, stable [Sus scrofa]
Purification: 700fold purification [Sus scrofa]

Miller, A.; Waelsch, H. Formimino transfer from formamidinoglutaric acid to tetrahydrofolic acid (1957), J. Biol. Chem., 228, 397-417.
Organisms: Bos taurus, Rattus norvegicus
Protein: calf [Bos taurus]
Reaction and mechanism: 5-formimidoyltetrahydrofolate + L-glutamate = tetrahydrofolate + N-formimidoyl-L-glutamate (mechanism) [Bos taurus]
Substrates and products: 5-formyltetrahydrofolate + L-glutamate -> N-formyl-L-glutamate + tetrahydrofolate (formation of N5-formyltetrahydrofolate + L-glutamate) [Bos taurus]; primary reaction of the over-all reaction formimino-L-glutamate + tetrahydrofolate = N10-formyltetrahydrofolate + glutamate + NH3 [Bos taurus]; not: formamidinoacetic acid, formylisoglutamine, formylglutamine, acetylglutamic acid [Bos taurus]; formation of glutamic acid is reversible while formation of ammonia is not [Bos taurus]; tetrahydrofolate + N-formimino-L-glutamate -> 5-formiminotetrahydrofolate + L-glutamate [Rattus norvegicus]; tetrahydrofolate + N-formimino-L-glutamate <=> 5-formiminotetrahydrofolate + L-glutamate (alpha-L-formamidinoglutaric acid, absolute specificity with regard to the isomers of tetrahydrofolate at position 6, reduced pteroylaspartic acid and reduced pteroyltriglutamic acid can replace tetrahydrofolate) [Bos taurus]; tetrahydrofolate + N-formimino-L-glutamate <=> 5-formiminotetrahydrofolate + L-glutamate (specificity, equilibrium lies far on formation of formiminotetrahydrofolate and glutamate) [Bos taurus]
Cofactors: tetrahydrofolate [Rattus norvegicus, Bos taurus]
Metals and ions: NH4+ (0.1 M, 10% stimulation) [Bos taurus]
Inhibitors (-): acetate (inhibition in decreasing order: fumarate, succinate, citrate, acetate) [Bos taurus]; acetyl-L-glutamate (0.015 mM, 30% inhibition) [Bos taurus]; arsenate (weak) [Bos taurus]; Ca2+ (0.1 M, strong inhibition in decreasing order: La3+, Ca2+, Mg2+, Li+, Na+, K+) [Bos taurus]; citrate (inhibition in decreasing order: fumarate, succinate, citrate, acetate) [Bos taurus]; D-glutamate (0.015 mM, 47% inhibition) [Bos taurus]; folic acid (0.3 mM, 20% inhibition) [Bos taurus]; formyl-L-glutamate (0.015 mM, 53% inhibition) [Bos taurus]; fumarate (inhibition in decreasing order: fumarate, succinate, citrate, acetate) [Bos taurus]; K+ (0.1 M, strong inhibition in decreasing order: La3+, Ca2+, Mg2+, Li+, Na+, K+) [Bos taurus]; K2SO4 (0.1 M, 30% inhibition) [Bos taurus]; KCl (0.1 M, 30% inhibition) [Bos taurus]; KNO3 (0.1 M, 65% inhibition) [Bos taurus]; L-aspartate (0.015 mM, 26% inhibition) [Bos taurus]; L-glutamate (0.015 mM, 93% inhibition) [Bos taurus]; La3+ (0.1 M, strong inhibition in decreasing order: La3+, Ca2+, Mg2+, Li+, Na+, K+) [Bos taurus]; Li+ (0.1 M, strong inhibition in decreasing order: La3+, Ca2+, Mg2+, Li+, Na+, K+) [Bos taurus]; Mg2+ (0.1 M, strong inhibition in decreasing order: La3+, Ca2+, Mg2+, Li+, Na+, K+) [Bos taurus]; not inhibited by formamidinoacetic acid, gamma-benzyl-formamidinoglutaric acid, formic acid, formamide, formylglutamine, formylisoglutamine [Bos taurus]; Na+ (0.1 M, strong inhibition in decreasing order: La3+, Ca2+, Mg2+, Li+, Na+, K+) [Bos taurus]; p-acetylaminobenzoylglutamate (0.3 mM, 50% inhibition) [Bos taurus]; p-aminobenzoylglutamate (2.5 mM, 50% inhibition) [Bos taurus]; p-formylaminobenzoylglutamate (0.3 mM, 50% inhibition) [Bos taurus]; p-iodobenzoylglutamate (1.5 mM, 50% inhibition) [Bos taurus]; phosphate (weak) [Bos taurus]; succinate (inhibition in decreasing order: fumarate, succinate, citrate, acetate) [Bos taurus]
Localisation: soluble [Rattus norvegicus]
Source tissue: kidney (low activity) [Rattus norvegicus, Bos taurus]; liver [Rattus norvegicus, Bos taurus]; no activity in the soluble proteins of brain, heart, lung, testis, intestinal mucosa, diaphragm muscle or spleen [Rattus norvegicus]
pH optimum: 6.5-9 (unbuffered solution) [Bos taurus]; 6.5-7.6 (phosphate buffer) [Bos taurus]
pH range: 6-9.8 (about 50% of activity maximum at pH 6 and 9.8) [Bos taurus]
Stability: no loss of activity after dialysis against phosphate buffer or 0.05 M EDTA, pH 7.4 [Bos taurus]
Storage: -15°C, crude extract, 1 year, stable [Bos taurus]
Purification: 60-80fold purification [Bos taurus]

Silverman, M.; Keresztesy, J.C.; Koval, G.J.; Gardiner, R.C. Citrovorum factor and the synthesis of formylglutamic acid (1957), J. Biol. Chem., 226, 83-94.
Organisms: Sus scrofa
Substrates and products: 5-formyltetrahydrofolate + L-glutamate <=> N-formyl-L-glutamate + tetrahydrofolate (N5-formyl group of Citrovorum factor, specific with respect to substrates, formation of N5-formiminotetrahydrofolate and anhydro-Citrovorum factor precedes the formation of the N10-formyl folate derivatives)
Cofactors: tetrahydrofolate
Source tissue: liver
Temperature optimum: 37 °C (assay at)

Beaudet, R.; Mackenzie, R. Kinetic mechanism of formininotransferase from porcine liver (1975), Biochim. Biophys. Acta, 410, 252-261.
Organisms: Sus scrofa
Reaction and mechanism: 5-formimidoyltetrahydrofolate + L-glutamate = tetrahydrofolate + N-formimidoyl-L-glutamate (mechanism)
Natural substrates and products: N-formiminoglutamate + tetrahydrofolate -> 5-formiminotetrahydrofolate + L-glutamate (histidine degradation)
Substrates and products: molecular enzyme complex with formiminotransferase and cyclodeaminase activity, EC 2.1.2.5 and EC 4.3.1.4, both activities are contained in a single polypeptide chain, no substrate: formiminoaspartate; tetrahydrofolate + N-formimino-L-glutamate -> 5-formiminotetrahydrofolate + L-glutamate (tetrahydropteroic acid can replace tetrahydrofolate); tetrahydropteroic acid + N-formimino-L-glutamate -> 5-formiminotetrahydropteroic acid + L-glutamate (tetrahydropteroic acid is a good alternate substrate)
Cofactors: tetrahydrofolate (folate-dependent enzyme)
Inhibitors (-): citrate; folic acid; imidazole; L-glutamate (product inhibition); Maleate; N-formiminoaspartate; Tris
Ki: 0.1 mM for folic acid; 0.9 mM for L-glutamate; 4 mM for Tris; 6 mM for imidazole; 10 mM for formiminoaspartate; 30 mM for Maleate; 60 mM for citrate
KM: 0.1 mM for tetrahydrofolate; 2 mM for N-formimino-L-glutamate (tetrahydropteroic acid as substrate); 2.5 mM for tetrahydropteroic acid; 12 mM for N-formimino-L-glutamate (tetrahydrofolate as substrate)
kcat: 26000 per min per mol or 3250 per min per chain
Specific activity: 43-45 µmol/min/mg
Source tissue: liver
Subunits: homooctamer
Temperature optimum: 37 °C (assay at)

Murley, L.L.; Mejia, N.R.; MacKenzie, R.E. The nucleotide sequence of porcine formiminotransferase cyclodeaminase. Expression and purification from Escherichia coli (1993), J. Biol. Chem., 268, 22820-22824.
Organisms: Sus scrofa
Protein: FTCD (P53603)
Substrates and products: FTCD: bifunctional enzyme with 5-formiminotetrahydrofolate:L-glutamate N-formiminotransferase activity, EC 2.1.2.5, and formiminotetrahydrofolate cyclodeaminase activity, EC 4.3.1.4; tetrahydrofolate + N-formimino-L-glutamate -> 5-formiminotetrahydrofolate + L-glutamate
Cofactors: tetrahydrofolate (folate-dependent enzyme)
Specific activity: 39-41 µmol/min/mg (recombinant enzyme, expressed in Escherichia coli)
Source tissue: liver
Subunits: octamer (8 * 58926, recombinant bifunctional enzyme with formiminotransferase and cyclodeaminase activity, EC 2.1.2.5 and EC 4.3.1.4, calculated from cDNA sequence)
Molecular weight: 58926 Da (8 * 58926, recombinant bifunctional enzyme with formiminotransferase and cyclodeaminase activity, EC 2.1.2.5 and EC 4.3.1.4, calculated from cDNA sequence); 480000 Da (approximately, native octameric bifunctional enzyme with formiminotransferase and cyclodeaminase activity, EC 2.1.2.5 and EC 4.3.1.4)
Cloning: isolation and sequencing of cDNA clones encoding bifunctional enzyme with formiminotransferase and cyclodeaminase activity, EC 2.1.2.5 and EC 4.3.1.4, cDNA encodes an amino acid sequence of 541 residues, expression in Escherichia coli
Purification: purification of recombinant bifunctional enzyme with formiminotransferase and cyclodeaminase activity, EC 2.1.2.5 and EC 4.3.1.4, expressed in Escherichia coli

Bashour, A.M.; Bloom, G.S. 58K, a microtubule-binding Golgi protein, is a formiminotransferase cyclodeaminase (1998), J. Biol. Chem., 273, 19612-19617.
Organisms: Rattus norvegicus
Natural substrates and products: N-formiminoglutamate + tetrahydrofolate -> 5-formiminotetrahydrofolate + L-glutamate (bifunctional formiminotransferase cyclodeaminase, 58K, is associated with the cytoplasmatic surface of the Golgi apparatus in vivo); N-formiminoglutamate + tetrahydrofolate -> 5-formiminotetrahydrofolate + L-glutamate (histidine metabolism pathway, reaction occurs in vivo within the soluble phase of cytoplasm)
Substrates and products: 58K: formiminotransferase cyclodeaminase, bifunctional enzyme catalyzing two consecutive steps in the modification of tetrahydrofolate to 5,10-methenyl tetrahydrofolate; tetrahydrofolate + N-formimino-L-glutamate -> 5-formiminotetrahydrofolate + L-glutamate (transfer of a single carbon from formiminoglutamate to tetrahydrofolate, product is 5-formiminotetrahydrofolate)
Cofactors: tetrahydrofolate
Specific activity: 7 µmol/min/mg
Localisation: Golgi membrane (formiminotransferase cyclodeaminase, 58K, is associated with the cytoplasmic surface of the Golgi apparatus in vivo, cytoplasmically oriented peripheral membrane protein of the Golgi membranes); microtubule (formiminotransferase cyclodeaminase binds bovine brain microtubules, but not rat liver microtubules in vitro)
Source tissue: liver (richest tissue source of formiminotransferase cyclodeaminase, liver-specific enzyme); undetectable in adrenal gland, blood cells, marrow cells, brain, epididymis, heart, small intestine, kidney, lung, skeletal muscle, spleen and testis
Subunits: homooctamer (bifunctional formiminotransferase cyclodeaminase)
Molecular weight: 480000 Da (approximately, native octameric bifunctional enzyme with formiminotransferase and cyclodeaminase activity, EC 2.1.2.5 and EC 4.3.1.4)
Temperature optimum: 30 °C (assay at)
Cloning: cDNA encoding formiminotransferase cyclodeaminase is cloned and sequenced

Murley, L.L.; MacKenzie, R.E. The two monofunctional domains of octameric formiminotransferase-cyclodeaminase exist as dimers (1995), Biochemistry, 34, 10358-10364.
Organisms: Sus scrofa
Natural substrates and products: N-formiminoglutamate + tetrahydrofolate -> 5-formiminotetrahydrofolate + L-glutamate (enzyme serves as additional entry point for the folate pool in liver); N-formiminoglutamate + tetrahydrofolate -> 5-formiminotetrahydrofolate + L-glutamate (histidine degradation)
Substrates and products: (6R,S)-tetrahydrofolate + N-formimidoyl-L-glutamate <=> 5-formimidoyltetrahydrofolate + L-glutamate; (6S)-tetrahydropteroylpentaglutamate + N-formimidoyl-L-glutamate <=> 5-formiminotetrahydropteroylpentaglutamate + L-glutamate; FTCD: bifunctional enzyme formiminotransferase cyclodeaminase efficiently channels polyglutamated folate between catalytic sites, only the octamer is able to directly transfer pentaglutamated intermediate between active sites, subunit structure; tetrahydrofolate + N-formimino-L-glutamate -> 5-formiminotetrahydrofolate + L-glutamate (transfer of a single carbon from formiminoglutamate to tetrahydrofolate, product is 5-formiminotetrahydrofolate); tetrahydropteroylpentaglutamate + N-formimino-L-glutamate -> 5-formiminotetrahydropteroylpentaglutamate + L-glutamate (bifunctional formiminotetrahydrofolate cyclodeaminase: preference for polyglutamylated substrates, polyglutamylation improves binding of both the folate substrates and formiminoglutamate)
Cofactors: tetrahydrofolate (folate-dependent enzyme)
KM: 0.0017 mM for (6S)-tetrahydropteroylpentaglutamate (recombinant His-tagged bifunctional formiminotransferase cyclodeaminase); 0.075 mM for (6S)-tetrahydropteroylpentaglutamate (recombinant His-tagged formiminotransferase domain); 0.111 mM for (6R,S)-tetrahydrofolate (recombinant His-tagged formiminotransferase domain); 0.141 mM for (6R,S)-tetrahydrofolate (wild-type bifunctional formiminotransferase cyclodeaminase); 0.148 mM for (6R,S)-tetrahydrofolate (recombinant His-tagged bifunctional formiminotransferase cyclodeaminase); 5.8 mM for N-formimino-L-glutamate (wild-type bifunctional formiminotransferase cyclodeaminase); 6.7 mM for N-formimino-L-glutamate (recombinant His-tagged bifunctional formiminotransferase cyclodeaminase); 8.3 mM for N-formimino-L-glutamate (recombinant His-tagged formiminotransferase domain)
kcat: 3480-4620 per min: bifunctional formiminotransferase cyclodeaminase, 1920 per min: recombinant His-tagged formiminotransferase domain
Source tissue: liver
Variants: deletion mutants of formiminotransferase cyclodeaminase with transferase activity
Subunits: dimer (2 * 37000, recombinant His-tagged N-terminal formiminotransferase domain of bifunctional formiminotransferase cyclodeaminase, calculated from the amino acid sequence); octamer (8 * 59000-60000, bifunctional formiminotransferase cyclodeaminase, calculated from the amino acid sequence, circular tetramer of dimers, each subunit consists of an N-terminal transferase active domain and a C-terminal deaminase active domain separated by a linker sequence of 8-12 residues, both domains self-dimerize: existence of two types of subunit interfaces, transferase and deaminase activities are dependent on the formation of specific subunit interfaces)
Molecular weight: 37000 Da (2 * 37000, recombinant His-tagged N-terminal formiminotransferase domain of bifunctional formiminotransferase cyclodeaminase, calculated from the amino acid sequence); 83000 Da (recombinant His-tagged N-terminal formiminotransferase domain of bifunctional formiminotransferase cyclodeaminase, gel filtration); 380000 Da (recombinant His-tagged bifunctional formiminotransferase cyclodeaminase, gel filtration); 438000 Da (wild-type bifunctional formiminotransferase cyclodeaminase, gel filtration)
Cloning: expression of full-length formiminotransferase cyclodeaminase and of isolated N-terminal transferase and C-terminal deaminase domains in Escherichia coli BL21/DE3 as His-tagged proteins
Purification: purification of wild type bifunctional formiminotransferase cyclodeaminase, 150fold purification of His-tagged recombinant enzyme, 60fold purification of His-tagged transferase domain, expressed in Escherichia coli BL21/DE3

Kohls, D.; Sulea, T.; Purisima, E.O.; MacKenzie, R.E.; Vrielink, A. The crystal structure of the formiminotransferase domain of formiminotransferase-cyclodeaminase: Implications for substrate channeling in a bifunctional enzyme (2000), Structure, 8, 35-46.
Organisms: Sus scrofa
Reaction and mechanism: 5-formimidoyltetrahydrofolate + L-glutamate = tetrahydrofolate + N-formimidoyl-L-glutamate (catalytic mechanism)
Natural substrates and products: N-formiminoglutamate + tetrahydrofolate -> 5-formiminotetrahydrofolate + L-glutamate (physiological substrate is (6S)-tetrahydrofolate; product: natural biosynthetic product is N5-formiminotetrahydrofolate); N-formiminoglutamate + tetrahydrofolate -> 5-formiminotetrahydrofolate + L-glutamate (histidine degradation; product: natural biosynthetic product is N5-formiminotetrahydrofolate)
Substrates and products: 5-formyltetrahydrofolate + L-glutamate -> N-formyl-L-glutamate + tetrahydrofolate (folinic acid binding site, preference for (6R)-enantiomer of folinic acid); FTCD: bifunctional enzyme formiminotransferase cyclodeaminase, EC 2.1.2.5 and EC 4.3.1.4, formiminotransferase domain: N-terminal 326 residues, detailed structure; tetrahydrofolate + N-formimino-L-glutamate -> 5-formiminotetrahydrofolate + L-glutamate (mode of substrate binding and channeling, 3 glutamate-binding sites, mechanism for product release, His-82 may act as catalytic base required for the formiminotransferase mechanism, an electrostatic tunnel through the width of the domain facilitates recognition of the substrates; product: labile 5-formiminotetrahydrofolate product); tetrahydropteroylpentaglutamate + N-formimino-L-glutamate -> 5-formiminotetrahydropteroylpentaglutamate + L-glutamate (optimum number of glutamates for channeling of the product to the cyclodeaminase domain is five)
Cofactors: tetrahydrofolate
Subunits: homodimer (N-terminal formiminotransferase domain of bifunctional formiminotransferase cyclodeaminase, dimer interface is important for the function of the domain); octamer (8 * 62000, bifunctional formiminotransferase cyclodeaminase, arranged as a circular tetramer of dimers)
Molecular weight: 62000 Da (8 * 62000, bifunctional formiminotransferase cyclodeaminase, arranged as a circular tetramer of dimers)
Crystal structure: crystal structure of the monofunctional formiminotransferase domain of FTCD, hanging-drop method
Purification: purification of recombinant hexahistidine-tagged formiminotransferase domain of FTCD

Murley, L.L.; MacKenzie, R.E. Monofunctional domains of formiminotransferase-cyclodeaminase retain similar conformational stabilities outside the bifunctional octamer (1997), Biochim. Biophys. Acta, 1338, 223-232.
Organisms: Sus scrofa
Inhibitors (-): Urea
Subunits: dimer (transferase domain is expressed in Escherichia coli as monofunctional dimer); homooctamer (each identical subunit of octameric bifunctional formiminotransferase cyclodeaminase consists of a transferase and a deaminase domain connected by a short linker sequence)

Renous, R.; Lapierre, P.; Djilali-Saiah, I.; Vitozzi, S.; Alvarez, F. Characterization of the antigenicity of the formiminotransferase-cyclodeaminase in type 2 autoimmune hepatitis (2004), Exp. Cell Res., 292, 332-341.
Organisms: Homo sapiens
Protein: FTCD (O95954)
Localisation: cytosol (free enzyme); Golgi apparatus (reversibly associated with membrane, complex formation is increased by anti-liver cytosol type 1 autoantibodies); no interaction of enzyme with liver-specific cytoskeleton proteins
Source tissue: hepatocyte
Application: medicine (subcellular localization of protein may influence production of autoantibodies and their role in the pathogenesis of type 2 autoimmune hepatitis)

Mao, Y.; Vyas, N.K.; Vyas, M.N.; Chen, D.H.; Ludtke, S.J.; Chiu, W.; Quiocho, F.A. Structure of the bifunctional and Golgi-associated formiminotransferase cyclodeaminase octamer (2004), EMBO J., 23, 2963-2971.
Organisms: Rattus norvegicus
Protein: Ftcd (O88618)
Subunits: octamer (crystallization data)
Crystal structure: arrangement of subunits like a square doughnut, coupling of three subunits governs the octamer-dependent sequential enzyme activities

Hilton, J.F.; Christensen, K.E.; Watkins, D.; Raby, B.A.; Renaud, Y.; de la Luna, S.; Estivill, X.; MacKenzie, R.E.; Hudson, T.J.; Rosenblatt, D.S. The molecular basis of glutamate formiminotransferase deficiency (2003), Hum. Mutat., 22, 67-73.
Organisms: Homo sapiens, Sus scrofa
Variants: R135C (mutation analogous to mutant found in patient with glutamate formiminotransferase deficiency, reduction of enzyme activity to 61% of wild-type) [Sus scrofa]; R135C (mutation naturally occuring in patient with mild form of putative glutamate formiminotransferase deficiency) [Homo sapiens]; R299P (mutation analogous to mutant found in patient with glutamate formiminotransferase deficiency, reduction of enzyme activity to 57% of wild-type) [Sus scrofa]; R299P (mutation naturally occuring in patient with mild form of putative glutamate formiminotransferase deficiency) [Homo sapiens]

Hagiwara, H.; Tajika, Y.; Matsuzaki, T.; Suzuki, T.; Aoki, T.; Takata, K. Localization of Golgi 58K protein (formiminotransferase cyclodeaminase) to the centrosome (2006), Histochem. Cell Biol., 126, 251-259.
Organisms: Homo sapiens
Protein: murE (O05954)
Natural substrates and products: tetrahydrofolate + N-formimidoyl-L-glutamate -> 5-formimidoyltetrahydrofolate + L-glutamate (FTCD in the centrosome may be associated with polyglutamylated residues of centriole microtubules and may play a role in providing centrioles with glutamate produced by cyclodeaminase domains of FTCD)
Substrates and products: tetrahydrofolate + N-formimidoyl-L-glutamate -> 5-formimidoyltetrahydrofolate + L-glutamate
Localisation: centrosome (more abundantly around the mother centriole. The centrosome localization of FTCD continues throughout the cell cycle and is not disrupted after Golgi fragmentation, which is induced by colcemid and brefeldin A. FTCD in the centrosome may be associated with polyglutamylated residues of centriole microtubules and may play a role in providing centrioles with glutamate produced by cyclodeaminase domains of FTCD); Golgi apparatus
Source tissue: oviduct
Names used: formiminotransferase cyclodeaminase; FTCD

Jeanguenin, L.; Lara-Nunez, A.; Pribat, A.; Mageroy, M.H.; Gregory, J.F.; Rice, K.C.; de Crecy-Lagard, V.; Hanson, A.D. Moonlighting glutamate formiminotransferases can functionally replace 5-formyltetrahydrofolate cycloligase (2010), J. Biol. Chem., 285, 41557-41566.
Organisms: Candidatus Koribacter versatilis, Candidatus Koribacter versatilis Ellin345, Picrophilus torridus, Streptococcus pyogenes, Streptococcus pyogenes M1, Thermoplasma acidophilum, no activity in Herpetosiphon aurantiacus
Protein: the gene encoding glycine formimidoyltransferase is an inactive pseudogene, the histidine utilization hut operon in Herpetosiphon aurantiacus is entirely broken up, suggesting that this pathway no longer functions [no activity in Herpetosiphon aurantiacus]
Natural substrates and products: 5-formimidoyltetrahydrofolate + L-glutamate -> tetrahydrofolate + N-formimidoyl-L-glutamate [Thermoplasma acidophilum, Streptococcus pyogenes, Picrophilus torridus, Candidatus Koribacter versatilis, Candidatus Koribacter versatilis Ellin345, Streptococcus pyogenes M1]
Substrates and products: N-formimidoyl-L-Glu-L-Glu-L-Glu + tetrahydrofolate -> N-formimidoyl-L-Glu-L-Glu + 5-formimidoyltetrahydrofolate [Thermoplasma acidophilum, Streptococcus pyogenes, Picrophilus torridus, Candidatus Koribacter versatilis, Candidatus Koribacter versatilis Ellin345, Streptococcus pyogenes M1]
KM: 0.0004 mM for 5-formimidoyltetrahydrofolate (pH 7.3, 30°C) [Picrophilus torridus]; 0.0007 mM for N-formimidoyl-L-Glu-L-Glu-L-Glu (pH 7.3, 30°C) [Picrophilus torridus]; 0.0018 mM for 5-formimidoyltetrahydrofolate (pH 7.3, 30°C) [Candidatus Koribacter versatilis]; 0.0037 mM for 5-formimidoyltetrahydrofolate (pH 7.3, 30°C) [Thermoplasma acidophilum]; 0.0038 mM for N-formimidoyl-L-Glu-L-Glu-L-Glu (pH 7.3, 30°C) [Thermoplasma acidophilum]; 0.0048 mM for N-formimidoyl-L-Glu-L-Glu-L-Glu (pH 7.3, 30°C) [Streptococcus pyogenes]; 0.0054 mM for 5-formimidoyltetrahydrofolate (pH 7.3, 30°C) [Streptococcus pyogenes]; 0.0058 mM for N-formimidoyl-L-Glu-L-Glu-L-Glu (pH 7.3, 30°C) [Candidatus Koribacter versatilis]; 0.034 mM for L-glutamate (pH 7.3, 30°C) [Picrophilus torridus]; 0.113 mM for L-glutamate (pH 7.3, 30°C) [Thermoplasma acidophilum]; 0.206 mM for L-glutamate (pH 7.3, 30°C) [Candidatus Koribacter versatilis]; 1.03 mM for L-glutamate (pH 7.3, 30°C) [Streptococcus pyogenes]
kcat: 0.0022 s-1 for L-glutamate (pH 7.3, 30°C) [Streptococcus pyogenes]; 0.0022 s-1 for 5-formimidoyltetrahydrofolate (pH 7.3, 30°C) [Streptococcus pyogenes]; 0.0045 s-1 for L-glutamate (pH 7.3, 30°C) [Thermoplasma acidophilum]; 0.0045 s-1 for 5-formimidoyltetrahydrofolate (pH 7.3, 30°C) [Thermoplasma acidophilum]; 0.0092 s-1 for L-glutamate (pH 7.3, 30°C) [Candidatus Koribacter versatilis]; 0.0092 s-1 for 5-formimidoyltetrahydrofolate (pH 7.3, 30°C) [Candidatus Koribacter versatilis]; 0.0193 s-1 for L-glutamate (pH 7.3, 30°C) [Picrophilus torridus]; 0.0193 s-1 for 5-formimidoyltetrahydrofolate (pH 7.3, 30°C) [Picrophilus torridus]
Function: metabolism (glutamate formiminotransferase is a histidine breakdown enzyme. 5-Formimidoyltetrahydrofolate in C1-metabolism, overview) [Thermoplasma acidophilum, Streptococcus pyogenes, Picrophilus torridus, Candidatus Koribacter versatilis]; physiological function (utilization of supplied 5-formyltetrahydrofolate by Streptococcus pyogenes requires expression of the native glutamate formiminotransferase) [Streptococcus pyogenes]
pH optimum: 7.3 (assay at) [Thermoplasma acidophilum, Streptococcus pyogenes, Picrophilus torridus, Candidatus Koribacter versatilis]
Temperature optimum: 30 °C (assay at) [Thermoplasma acidophilum, Streptococcus pyogenes, Picrophilus torridus, Candidatus Koribacter versatilis]
Storage: -80°C, purified desalted recombinant enzyme, 100 mM K-phosphate, pH 7.3, 10% v/v glycerol, flash frozen in liquid N2, loss of 80% activity after 8 weeks [Candidatus Koribacter versatilis]; -80°C, purified desalted recombinant enzyme, 100 mM K-phosphate, pH 7.3, 10% v/v glycerol, flash frozen in liquid N2, stable for at least 8 weeks [Thermoplasma acidophilum, Streptococcus pyogenes, Picrophilus torridus]
Cloning: glutamate formiminotransferase, phylogenetic analysis, recombinant expression of His-tagged enzyme in Escherichia coli strain BL21-CodonPlus (DE3)-RIPL, functional complementation of an Escherichia coli DELTAygfA 5-CHO-THF cycloligase deletion mutant with strain MG1655 background [Streptococcus pyogenes]; glutamate formiminotransferase, phylogenetic analysis, recombinant expression of His-tagged enzyme in Escherichia coli strain BL21-CodonPlus (DE3)-RIPL, functional complementation of an Escherichia coli DELTAygfA 5-formimidoyltetrahydrofolate cycloligase deletion mutant with strain MG1655 background [Thermoplasma acidophilum, Picrophilus torridus]; glutamate formiminotransferase, phylogenetic analysis, recombinant expression of His-tagged enzyme in Escherichia coli strain BL21-CodonPlus (DE3)-RIPL, functional complementation of an Escherichia coli DELTAygfA 5-N-formimidoyltetrahydrofolate cycloligase deletion mutant with strain MG1655 background [Candidatus Koribacter versatilis]
Purification: recombinant enzyme from Escherichia coli strain BL21-CodonPlus (DE3)-RIPL by affinity chormatography [Thermoplasma acidophilum, Streptococcus pyogenes, Picrophilus torridus, Candidatus Koribacter versatilis]
Names used: glutamate formiminotransferase [Thermoplasma acidophilum, Streptococcus pyogenes, Picrophilus torridus, Candidatus Koribacter versatilis]